Organism: Pseudomonas aeruginosa (strain ATCC 15692 / DSM 22644 / CIP 104116 / JCM 14847 / LMG 12228 / 1C / PRS 101 / PAO1)

Sub-pathway: iminoaspartate from L-aspartate (dehydrogenase route)
Step 1 of 1: L-aspartate dehydrogenase, gene nadX (PA3505), UniProt Q9HYA4, EC 1.4.1.21
  L-aspartate + NADP(+) + H2O = oxaloacetate + NH4(+) + NADPH + H(+) [RHEA:11784]
  L-aspartate + NAD(+) + H2O = oxaloacetate + NH4(+) + NADH + H(+) [RHEA:11788]
  Function: Specifically catalyzes the NAD or NADP-dependent dehydrogenation of L-aspartate to iminoaspartate.
  Evidence for the pathway: by sequence model

Sub-pathway: iminoaspartate from L-aspartate (oxidase route)
Step 1 of 1: L-aspartate oxidase, gene nadB (PA0761), UniProt Q51363, EC 1.4.3.16
  L-aspartate + O2 => iminosuccinate + H2O2 [RHEA:25876]
  Cofactors: FAD
  Location: Cytoplasm
  Evidence for the pathway: by similarity

Sub-pathway: nicotinate D-ribonucleotide from nicotinate
Step 1 of 1: Nicotinate phosphoribosyltransferase 1, gene pncB1 (PA4919), UniProt Q9HUP4, EC 6.3.4.21
  5-phospho-alpha-D-ribose 1-diphosphate + nicotinate + ATP + H2O = nicotinate beta-D-ribonucleotide + ADP + phosphate + diphosphate [RHEA:36163]
  Function: Catalyzes the synthesis of beta-nicotinate D-ribonucleotide from nicotinate and 5-phospho-D-ribose 1-phosphate at the expense of ATP.
  Evidence for the pathway: by sequence model
Step 1 of 1: Nicotinate phosphoribosyltransferase 2, gene pncB2 (PA4376), UniProt Q9HW26, EC 6.3.4.21
  5-phospho-alpha-D-ribose 1-diphosphate + nicotinate + ATP + H2O = nicotinate beta-D-ribonucleotide + ADP + phosphate + diphosphate [RHEA:36163]
  Function: Catalyzes the synthesis of beta-nicotinate D-ribonucleotide from nicotinate and 5-phospho-D-ribose 1-phosphate at the expense of ATP.
  Evidence for the pathway: by sequence model

Sub-pathway: quinolinate from iminoaspartate
Step 1 of 1: Quinolinate synthase, gene nadA (PA1004), UniProt Q9I4W9, EC 2.5.1.72
  iminosuccinate + dihydroxyacetone phosphate => quinolinate + phosphate + 2 H2O + H(+) [RHEA:25888]
  Cofactors: [4Fe-4S] cluster
  Location: Cytoplasm
  Evidence for the pathway: by sequence model

Sub-pathway: nicotinate D-ribonucleotide from quinolinate
Step 1 of 1: Nicotinate-nucleotide pyrophosphorylase [carboxylating], gene nadC (PA4524), UniProt P30819, EC 2.4.2.19
  nicotinate beta-D-ribonucleotide + CO2 + diphosphate = quinolinate + 5-phospho-alpha-D-ribose 1-diphosphate + 2 H(+) [RHEA:12733]

Sub-pathway: deamido-NAD(+) from nicotinate D-ribonucleotide
Step 1 of 1: Probable nicotinate-nucleotide adenylyltransferase, gene nadD (PA4006), UniProt Q9HX21, EC 2.7.7.18
  nicotinate beta-D-ribonucleotide + ATP + H(+) = deamido-NAD(+) + diphosphate [RHEA:22860]

Sub-pathway: NAD(+) from deamido-NAD(+) (ammonia route)
Step 1 of 1: NH(3)-dependent NAD(+) synthetase, gene nadE (PA4920), UniProt Q9HUP3, EC 6.3.1.5
  deamido-NAD(+) + NH4(+) + ATP = AMP + diphosphate + NAD(+) + H(+) [RHEA:21188]
  Function: Catalyzes the ATP-dependent amidation of deamido-NAD to form NAD. Uses ammonia as a nitrogen source.
  Evidence for the pathway: by sequence model

Pathway: NAD(+) biosynthesis (cofactor biosynthesis) in Pseudomonas aeruginosa (strain ATCC 15692 / DSM 22644 / CIP 104116 / JCM 14847 / LMG 12228 / 1C / PRS 101 / PAO1).
